FNDC10 (Homo sapiens): relations recorded in Comparative Toxicogenomics Database

FNDC10 is affected by N(alpha)-methyl-L-tryptophan [PMID 31054353]; N-methyl-4-phenylpyridinium [PMID 24810058]; acrylamide [PMID 32763439]; bisphenol A [PMID 30903817]; cisplatin [PMID 27392435]; doxorubicin [PMID 29803840]; ethylparaben [PMID 37690743]; iron dichloride [PMID 35984750]; lead(0) [PMID 28903495]; methotrexate [PMID 24449571]; methylisothiazolinone [PMID 31629900]; niclosamide [PMID 36318118]; sodium arsenite [PMID 34032870]; thimerosal [PMID 27188386]; valproic acid [PMID 25979313].